RONEMUS_AGO1_9-D_MPSS_UP
Arabidopsis thaliana, PlantGSEA

Up-regulated in ago1 at 9 d with Matches in the MPSS Database (Table 1 PubmedID:16798886)

ARGONAUTE1 (AGO1) of Arabidopsis thaliana mediates the cleavage of microRNA (miRNA)-targeted mRNAs, and it has also been implicated in the posttranscriptional silencing of transgenes and the maintenance of chromatin structure. Mutations in AGO1 severely disrupt plant development, indicating that miRNA function and possibly other aspects of RNA interference are essential for maintaining normal patterns of gene expression. Using microarrays, we found that 1 to 6% of genes display significant expression changes in several alleles of ago1 at NA developmental stages, with the majority showing higher levels. Several classes of known miRNA targets increased markedly in ago1, whereas others showed little or no change. Cleavage of mRNAs within miRNA-homologous sites was reduced but not abolished in an ago1 -null background, indicating that redundant slicer activity exists in Arabidopsis. Small interfering RNAs and larger 30- to 60-nucleotide RNA fragments corresponding to highly upregulated miRNA target genes accumulated in wild-type plants but not in ago1, the RNA-dependent RNA polymerase mutants rdr2 and rdr6, or the Dicer-like mutants dcl1 and dcl3. Both sense and antisense RNAs corresponding to these miRNA targets accumulated in the ago1 and dcl1 backgrounds. These results indicate that a subset of endogenous mRNA targets of RNA interference may be regulated through a mechanism of second-strand RNA synthesis and degraDation initiated by or in addition to miRNA-mediated cleavage

Authors: Liming Lai and Xijin Ge
Collection: Literature

Genes (24):
HPL1, TMT1, AT4G26230, DCF, AGO1, ESP, SHM4, NF-YA3, AT1G11860, XYP2, PETE1, COS1, AT4G34670, RPF2, AT3G58610, AT4G10890, XT2, AT3G52500, AT1G26880, RPL16B, RBP31, TIR1, BGAL3, ARPN
